# NagQ regulon

Organism: Caulobacter crescentus CB15
Source: RegPrecise 3
Regulator type: Transcription factor
Regulation mode: repressor
Size: 18 genes in 5 operons
Method: comparative genomics reconstruction; positions are relative to the first gene's start codon

Regulated operons:
Operon nagQ-nagB2-nagA-CC0533
  Site: CATTCCATTTTAATACCA at -41 (score -0.4)
  nagQ (CC0536): Transcriptional regulator of N-Acetylglucosamine utilization, GntR family
  nagB2 (CC0535): Glucosamine-6-phosphate deaminase [isomerizing], alternative (EC 3.5.99.6)
  nagA (CC0534): N-acetylglucosamine-6-phosphate deacetylase (EC 3.5.1.25)
  CC0533: Alpha-1,2-mannosidase
Operon nagQ-nagB2-nagA
  Site: AAGACCAAAAAGAAACCA at -125 (score -1.1)
  nagQ (CC0445): Transcriptional regulator of N-Acetylglucosamine utilization, GntR family
  nagB2 (CC0444): Glucosamine-6-phosphate deaminase [isomerizing], alternative (EC 3.5.99.6)
  nagA (CC0443): N-acetylglucosamine-6-phosphate deacetylase (EC 3.5.1.25)
Operon omp_nag-hex-ptsI-nagE
  Site: TGGTTTCTTTTTGGTCTT at -164 (score 5)
  omp_nag (CC0446): N-acetylglucosamine-regulated TonB-dependent outer membrane receptor
  hex (CC0447): Beta-hexosaminidase (EC 3.2.1.52)
  ptsI (CC0448): PTS system, glucose-specific IIA component (EC 2.7.1.69) / Phosphocarrier protein of PTS system / Phosphoenolpyruvate-protein phosphotransferase of PTS system (EC 2.7.3.9)
  nagE (CC0449): PTS system, N-acetylglucosamine-specific IIB component (EC 2.7.1.69) / PTS system, N-acetylglucosamine-specific IIC component (EC 2.7.1.69)
Operon omp_nag-anaG-nagX-CC0542-CC0543
  Site: TGGCACTATAATGGTATT at -152 (score 5.3)
  omp_nag (CC0539): N-acetylglucosamine-regulated TonB-dependent outer membrane receptor
  anaG (CC0540): Alpha-N-acetylglucosaminidase (EC 3.2.1.50)
  nagX (CC0541): N-acetylglucosamine related transporter, NagX
  CC0542: Predicted periplasmic phosphohydrolase
  CC0543: Predicted hydrolase
Operon ptsI-nagE
  Site: GATGCCAATGTGAGACCA at -118 (score -1.3)
  ptsI (CC0537): PTS system, glucose-specific IIA component (EC 2.7.1.69) / Phosphocarrier protein of PTS system / Phosphoenolpyruvate-protein phosphotransferase of PTS system (EC 2.7.3.9)
  nagE (CC0538): PTS system, N-acetylglucosamine-specific IIB component (EC 2.7.1.69) / PTS system, N-acetylglucosamine-specific IIC component (EC 2.7.1.69)

Biological process: N-acetylglucosamine utilization
Effector: N-acetylglucosamine
Regulator family: GntR/Others
Regulator locus tag: CC0445, CC0536
Regulog: NagQ - Caulobacterales
